olprinone
Homo sapiens, Comparative Toxicogenomics Database, MeSH C059498

Olprinone results in decreased activity of protein:
- PDE3A (PMID 16325808)
